Linoleic Acid
Paracyclopina nana, Comparative Toxicogenomics Database, MeSH D019787

Effects on cell and tissue processes:
- [2,2',4,4'-tetrabromodiphenyl ether affects unsaturated fatty acid biosynthetic process] which results in increased abundance of Linoleic Acid, in Body Regions (PMID 27825063)
